# Ksr1-PP2A holoenzyme complex (Ppp2r1a, Ppp2r2b, Ppp2ca), PDGF stimulated
Organism: Mus musculus
Source: CORUM 5.0

Subunits:
- Ksr1
- Ppp2ca
- Ppp2r1a
- Ppp2r2b